6-hydroxyhexanoate dehydrogenase
Rhea reaction RHEA:14225

Enzyme classification: EC 1.1.1.258, 6-hydroxyhexanoate dehydrogenase
Equation: 6-hydroxyhexanoate + NAD(+) = 6-oxohexanoate + NADH + H(+)
Left side:
- 6-hydroxyhexanoate: CHEBI:32383; formula C6H11O3, charge -1; SMILES O=C([O-])CCCCCO
- NAD(+) [NAD(1−)]: CHEBI:57540; formula C21H26N7O14P2, charge -1; SMILES NC(=O)c1ccc[n+]([C@@H]2O[C@H](COP(=O)([O-])OP(=O)([O-])OC[C@H]3O[C@@H](n4cnc5c(N)ncnc54)[C@H](O)[C@@H]3O)[C@@H](O)[C@H]2O)c1
Right side:
- 6-oxohexanoate: CHEBI:18322; formula C6H9O3, charge -1; SMILES O=CCCCCC(=O)[O-]
- NADH [NADH(2−)]: CHEBI:57945; formula C21H27N7O14P2, charge -2; SMILES NC(=O)C1=CN([C@@H]2O[C@H](COP(=O)([O-])OP(=O)([O-])OC[C@H]3O[C@@H](n4cnc5c(N)ncnc54)[C@H](O)[C@@H]3O)[C@@H](O)[C@H]2O)C=CC1
- H(+) [hydron]: CHEBI:15378; formula H, charge 1; SMILES [H+]
Reaction SMILES (left to right): O=C([O-])CCCCCO.NC(=O)C1=CC=C[N+]([C@@H]2O[C@H](COP(=O)([O-])OP(=O)([O-])OC[C@H]3O[C@@H](N4C=NC5=C4N=CN=C5N)[C@H](O)[C@@H]3O)[C@@H](O)[C@H]2O)=C1>>O=CCCCCC(=O)[O-].NC(=O)C1=CN([C@@H]2O[C@H](COP(=O)([O-])OP(=O)([O-])OC[C@H]3O[C@@H](N4C=NC5=C4N=CN=C5N)[C@H](O)[C@@H]3O)[C@@H](O)[C@H]2O)C=CC1.[H+]
Status: approved, chemically balanced.
Gene Ontology function: GO:0018463 6-hydroxyhexanoate dehydrogenase activity
Cross-references: MetaCyc 6-HYDROXYHEXANOATE-OXIDATION-RXN; KEGG R05283
Specific form of: an omega-hydroxy fatty acid + NAD(+) = an omega-oxo fatty acid + NADH + H(+) (RHEA:39035)

Enzymes curated in Swiss-Prot (1 proteins, 1 organisms):
- Acinetobacter sp. (strain SE19): chnD, 6-hydroxyhexanoate dehydrogenase (Q9F7D8; physiological direction left-to-right; curator inference; PMID:10940013)

Literature: PMID:10940013, PMID:6722936, PMID:1261
